L-proline degradation into L-glutamate in Bacillus thuringiensis (strain Al Hakam)

Class: Amino-acid degradation

Sub-pathway: L-glutamate from L-proline
Step 2 of 2: 1-pyrroline-5-carboxylate dehydrogenase, gene rocA (BALH_0301), UniProt A0R909, EC 1.2.1.88
  L-glutamate 5-semialdehyde + NAD(+) + H2O = L-glutamate + NADH + 2 H(+) [RHEA:30235]
  Function: Oxidizes L-glutamate 5-semialdehyde (the open-chain tautomer of 1-pyrroline-5-carboxylate/P5C) to L-glutamate in the second step of proline degradation.
  Evidence for the pathway: by sequence model
